The Lysosomal 7-TMS (TM7SF1) Family (TC 9.B.123)

Transporter Classification Database family. Class 9: Incompletely Characterized Transport Systems; subclass 9.B: Putative transport proteins. 5 transport systems.

9.B.123.1.1  TM7SF1 (Called the G-protein-coupled receptor, GPR137B). Co-localizes with LAMP2 (TC#9.A.16.1.2) (Gao et al., 2012). May belong to the WbaP (RfbP) Undecaprenyl phosphate galactose phosphotransferase family (Patel et al., 2012).
Example: TM7SF1 of Homo sapiens (O60478) [Animals]
Protein: GPR137B (O60478) - Integral membrane protein GPR137B - Homo sapiens (Human) - 7 TMS - Membrane / Multi-pass membrane protein
PMIDs: 9521871, 16710414, 15489334

9.B.123.1.2  G-protein-coupled receptor 137B of 386aas and 7 TMSs.
Example: GPCR137B of Xenopus tropicalis (F6ULR8) [Animals]
Protein: F6ULR8 - Uncharacterized protein - Xenopus tropicalis (Western clawed frog) - 7 TMS

9.B.123.2.1  Hypothetical protein of 298 aas and 6 TMSs
Example: HP of Dictyostelium discoideum (Q54VM6) [Slime molds]
Protein: DDB_G0280247 (Q54VM6) - Putative uncharacterized protein - Dictyostelium discoideum (Slime mold) - 6 TMS

9.B.123.2.2  Hypothetical protein of 286aas and 7 TMSs.
Example: HP of Oryza sativa (B8B6I6) [Plants]
Protein: B8B6I6 - Putative uncharacterized protein - Oryza sativa subsp. indica (Rice) - 7 TMS

9.B.123.3.1  Hypothetical protein of 315aas and 7 TMSs.
Example: HP of Entamoeba histolytica (C4M797) [Protozoa]
Protein: C4M797 - Putative uncharacterized protein - Entamoeba histolytica - 7 TMS